Proposed biosynthetic pathway of the prodiginines and the related 4- m ethoxybipyrrole, YP1
Prodigiosin and its potential applications. N. Darshan, et al. J Food Sci Technol. 2015 Sep;52(9):5393-5407. PMC4554646, F2

Candidate Homo sapiens genes, from OCR of the figure and alias matching: SCO1, PIGC, ME1, HBM, PIGT
